Compound: 2-Dehydro-3-deoxy-D-xylonate
KEGG compound C03826
Also called: 2-Dehydro-3-deoxy-D-arabinonate; 2-Dehydro-3-deoxy-D-pentonate; (4S)-4,5-Dihydroxy-2-oxopentanoate; 2-Dehydro-3-deoxy-D-arabinonic acid

## Properties
Formula: C5H8O5
Exact mass: 148.0372
Mol weight: 148.11

## Reactions
2-Dehydro-3-deoxy-D-xylonate <=> Pyruvate + Glycolaldehyde (R01782, EC 4.1.2.28)
D-Xylonate <=> 2-Dehydro-3-deoxy-D-xylonate + H2O (R02429, EC 4.2.1.82)
D-Arabinonate <=> 2-Dehydro-3-deoxy-D-xylonate + H2O (R03032, EC 4.2.1.5)
2-Dehydro-3-deoxy-D-xylonate + NAD+ <=> 5-Hydroxy-2,4-dioxopentanoate + NADH (R04375, EC 1.1.1.-)
2-Dehydro-3-deoxy-D-xylonate <=> 2,5-Dioxopentanoate + H2O (R09186, EC 4.2.1.141)

## Pathways
Pentose and glucuronate interconversions (map00040)
Ascorbate and aldarate metabolism (map00053)
Metabolic pathways (map01100)

## Classification
Lipids > FA  Fatty acyls > FA01 Fatty Acids and Conjugates > FA0105 Hydroxy fatty acids

## Cross-references
PubChem: 6569
ChEBI: 1060
LIPIDMAPS: LMFA01050474
J-GLOBAL: J1.965.898H
